A mathematical model

Component membrane
  values: V = -78.0414 millivolt, C = 10 microF per cm2
  d(V)/dtime = (-(i_Na + i_si + i_K2 + i_x1 + i_x2 + i_qr + i_K1 + i_Na_b + i_Cl_b)) / C
Component fast_sodium_current
  values: E_Na = 40 millivolt, g_Na = 150 milliS per cm2
  i_Na = g_Na * m^3 * h * (V - E_Na)
Component fast_sodium_current_m_gate
  values: m = 0.0256685
  alpha_m = 1 * (V + 47) / (1 - exp((-(V + 47)) / 10))
  beta_m = 40 * exp((-0.056) * (V + 72))
  d(m)/dtime = alpha_m * (1 - m) - beta_m * m
Component fast_sodium_current_h_gate
  values: h = 0.786564
  alpha_h = 0.0085 * exp((-0.184) * (V + 71))
  beta_h = 2.5 / (exp((-0.082) * (V + 10)) + 1)
  d(h)/dtime = alpha_h * (1 - h) - beta_h * h
Component secondary_inward_current
  values: g_si = 0.8 milliS per cm2, g_si_ = 0.04 milliS per cm2, E_si = 70 millivolt
  i_si = g_si * open_prob * driving_term_ohmic
  open_prob = d * f + d1 * g_si_ / g_si
  driving_term_ohmic = V - E_si + g_si_ * (V - E_si) / g_si
Component secondary_inward_current_d_gate
  values: d = 0.00293135
  alpha_d = 0.002 * (V + 40) / (1 - exp((-0.1) * (V + 40)))
  beta_d = 0.02 * exp((-0.0888) * (V + 40))
  d(d)/dtime = alpha_d * (1 - d) - beta_d * d
Component secondary_inward_current_f_gate
  values: f = 0.808739
  alpha_f = 0.000987 * exp((-0.04) * (V + 60))
  beta_f = 0.02 / (exp((-0.087) * (V + 26)) + 1)
  d(f)/dtime = alpha_f * (1 - f) - beta_f * f
Component secondary_inward_current_d1_gate
  d1 = 1 / (1 + exp((-0.15) * (V + 40)))
Component pacemaker_potassium_current
  values: E_K = -110 millivolt
  i_K2 = I_K2 * s
  I_K2 = 2.8 * (exp((V - E_K) / 25) - 1) / (exp((V + 60) / 12.5) + exp((V + 60) / 25))
Component pacemaker_potassium_current_s_gate
  values: s = 0.75474, E_s = -52 millivolt
  alpha_s = 0.001 * (V - E_s) / (1 - exp((-0.2) * (V - E_s)))
  beta_s = 5e-05 * exp((-0.067) * (V - E_s))
  d(s)/dtime = alpha_s * (1 - s) - beta_s * s
Component plateau_potassium_current1
  i_x1 = x1 * I_x1
  I_x1 = 1.2 * (exp((V + 95) / 25) - 1) / exp((V + 45) / 25)
Component plateau_potassium_current1_x1_gate
  values: x1 = 0.0203029
  alpha_x1 = 0.0005 * exp((V + 50) / 12.1) / (1 + exp((V + 50) / 17.5))
  beta_x1 = 0.0013 * exp((-(V + 20)) / 16.67) / (1 + exp((-(V + 20)) / 25))
  d(x1)/dtime = alpha_x1 * (1 - x1) - beta_x1 * x1
Component plateau_potassium_current2
  i_x2 = x2 * I_x2
  I_x2 = 25 + 1 * 0.385 * V
Component plateau_potassium_current2_x2_gate
  values: x2 = 0.0176854
  alpha_x2 = 0.000127 * 1 / (1 + exp((-(V + 19)) / 5))
  beta_x2 = 0.0003 * exp((-(V + 20)) / 16.67) / (1 + exp((-(V + 20)) / 25))
  d(x2)/dtime = alpha_x2 * (1 - x2) - beta_x2 * x2
Component transient_chloride_current
  values: E_Cl = -70 millivolt, g_qr = 2.5 milliS per cm2
  i_qr = g_qr * q * r * (V - E_Cl)
Component transient_chloride_current_q_gate
  values: q = 3.11286
  alpha_q = 0.008 * V / (1 - exp((-0.1) * V))
  beta_q = 0.08 * exp((-0.0888) * V)
  d(q)/dtime = alpha_q * (1 - q) - beta_q * q
Component transient_chloride_current_r_gate
  values: r = 0.135001
  alpha_r = 3.3e-05 * exp((-V) / 17)
  beta_r = 0.033 / (exp((-(V + 30)) / 8) + 1)
  d(r)/dtime = alpha_r * (1 - r) - beta_r * r
Component time_independent_outward_current
  values: E_K1 = -30 millivolt
  i_K1 = I_K2 / 2.8 + 0.2 * (V - E_K1) / (1 - exp((-(V - E_K1)) / 25))
Component sodium_background_current
  values: g_Nab = 0.105 milliS per cm2
  i_Na_b = g_Nab * (V - E_Na)
Component chloride_background_current
  values: g_Clb = 0.01 milliS per cm2
  i_Cl_b = g_Clb * (V - E_Cl)

This is McAllister-Noble-Tsien Purkinje Fibre Model 1975 (CellML model, repository CardiacModelling/ical-model-review).

Publication: PMID 1185607

This is a code and units checked version of the model including two variants - A and B - with different formulations for the transient chloride current r gate. The kinetics for this gate in Model B come from an extensive study by Fozzard and Hiraoka. Results using model A are very dependent on initial conditions. Model B has a notch which is less frequency labile than that of model A. This is model B. The model runs in both OpenCell and COR to replicate the published results. The units have been checked and are consistent.
Following Denis Noble's 1962 model of cardiac action potentials in Purkinje fibres, the next significant development in cardiac membrane modelling occurred when R.E. McAllister, D. Noble and R.W. Tsien (1975) published a paper which formulated new ionic current equations based on new experimental data. The description of the kinetics of the currents is still based on the Hodgkin-Huxley formalism, but the currents themselves incorporate some significant new changes, and the total ionic current is broken down into nine discrete, individual ionic fluxes (see the figure below).
The complete original paper reference is cited below:
Reconstruction of the Electrical Activity of Cardiac Purkinje Fibres, McAllister, R.E. Noble, D. and Tsien, R.W. 1975, Journal of Physiology, 251, 1-59. PubMed ID: 1185607